Organism: Homo sapiens
Source: CollecTRI2
Regulator class: DNA-binding transcription factor
Content: signed links from curated resources and from text mining of abstracts (ExTRI2); counts in brackets are statements of an increase or a decrease

Activated targets (4):
- CRX (cone-rod homeobox): ExTRI2; PMID 14744875
- NXNL1 (nucleoredoxin like 1): ExTRI2, NTNU Curated; PMID 19843539
- RORB (RAR related orphan receptor B): ExTRI2; PMID 9831642
- TRPC1 (transient receptor potential cation channel subfamily C member 1): ExTRI2; PMID 22674725

Repressed targets (6):
- MITF (melanocyte inducing transcription factor): ExTRI2 (0 up, 7 down); PMID 15576400, 25927996, 23028343, 37259952, 15459106, 18272592
- NES (nestin): GEREDB; PMID 15893976
- PRDM1 (PR/SET domain 1): ExTRI2; PMID 35831950
- RET (ret proto-oncogene): ExTRI2; PMID 34803580
- TFEC (transcription factor EC): ExTRI2; PMID 15459106
- VSX1 (visual system homeobox 1): ExTRI2 (0 up, 4 down); PMID 17919464

Targets with no sign in the literature, given a positive sign by the database's default rules (8):
- P2RY6 (pyrimidinergic receptor P2Y6): ExTRI2; PMID 22728100
- SHH (sonic hedgehog signaling molecule): ExTRI2; PMID 18417110
- PDE6B (phosphodiesterase 6B): ExTRI2; PMID 14744875
- RHO (rhodopsin): ExTRI2; PMID 14744875
- SAG (S-antigen visual arrestin): ExTRI2; PMID 14744875
- PRPH (peripherin): ExTRI2; PMID 14744875
- CDKN1B (cyclin dependent kinase inhibitor 1B): ExTRI2; PMID 12490560
- RBP3 (retinol binding protein 3): ExTRI2; PMID 14744875

Regulator: VSX2 (visual system homeobox 2)
